Pathway: L-methionine biosynthesis via de novo pathway
Organism: Methanothermobacter marburgensis (strain ATCC BAA-927 / DSM 2133 / JCM 14651 / NBRC 100331 / OCM 82 / Marburg) (Methanobacterium thermoautotrophicum)

Class: Amino-acid biosynthesis

Member: Methionine synthase, gene metE (MTBMA_c11710), UniProt P55299, EC 2.1.1.-
  Cofactors: Zn(2+)
  Regulation: Is activated by phosphates.
  Function: Catalyzes the transfer of a methyl group to L-homocysteine resulting in methionine formation. Can use methylcobalamin and methylcobinamide as methyl donors, but methylcobalamin is not considered to be the physiological substrate. It was proposed that, in vivo, a so-far-unidentified enzyme catalyzes methyltransfer from 5-methyltetrahydromethanopterin (5-CH3-H4MPT) to a corrinoid protein, and that the MetE gene product catalyzes the further transfer to L-homocysteine. Is not active with L-cysteine, coenzyme M, coenzyme B, glutathione or dithiothreitol as substrate.
  Evidence for the pathway: by sequence model
